Organism: Mus musculus

Receptors in cell-cell communication lists:
Cftr (Cystic fibrosis transmembrane conductance regulator): listed by LIANA mouse consensus

Ligand: Shank2
Protein name: SH3 and multiple ankyrin repeat domains protein 2